Understanding pathogen–host interplay by expression profiles of lncRNA and mRNA in the liver of Echinococcus multilocularis-infected mice
Understanding pathogen–host interplay by expression profiles of lncRNA and mRNA in the liver of Echinococcus multilocularis-infected mice. Xiaofeng Nian, et al. PLoS Negl Trop Dis. 2022 May;16(5):e0010435. PMC9187083, F9

Schematic presentation of predicted targets for differentially expressed lncRNAs in Echinococcus multilocularis–host interplay (A) and the probable influence of Echinococcus multilocularis infection on the Toll-like receptor and RIG-I-like receptor signaling pathway of the host (B). “*” represents the predicted targets.

Candidate Homo sapiens genes, from OCR of the figure and alias matching: TIRAP, MYD88, IL13, CXCL10, EGR2, EGR3, STAT1, STAT3, SMAD2, SMAD3, FOXP3
Candidate Mus musculus genes, from OCR of the figure and alias matching: Tirap, Myd88, Il13, Cxcl10, Egr2, Egr3, Stat1, Stat3, Smad2, Smad3, Foxp3
